Regulated entity: RAB38
Type: protein
Organism: Homo sapiens
Identifier: P57729
Protein name: Ras-related protein Rab-38

Curated causal relations that act on it:
1. BLOC-3 (complex: HPS1, HPS4) up-regulates the activity of RAB38 as a guanine nucleotide exchange factor.
  Evidence (PMID 23174301; Homo sapiens): HPS1/HPS4 was active exclusively for RAB32 and RAB38. Moreover, when overexpressed with HPS1 in HeLa cells, a mitochondrially restricted form of HPS4 preferentially recruited GFP-tagged RAB32 or RAB38 – but not the related RAB7 or RAB9 – to mitochondria. Activity in both assays required both HPS1 and HPS4. Finally, depletion of HPS1 or HPS4 by siRNA in a pigmented human melanoma cell line, MNT-1, resulted in the mislocalization of RAB32. These data provide strong evidence that BLOC-3 is a selective GEF for RAB32 and RAB38